EC 3.4.11.7: glutamyl aminopeptidase (BRENDA) (part 3 of 5)
Reaction: release of N-terminal glutamate (and to a lesser extent aspartate) from a peptide

Agirregoitia, N.; Laiz-Carrion, R.; Varona, A.; Rio, M.P.; Mancera, J.M.; Irazusta, J. Distribution of peptidase activity in teleost and rat tissues (2005), J. Comp. Physiol. B, 175, 433-444.
Organisms: Oncorhynchus mykiss, Rattus norvegicus, Sparus aurata
Protein: rainbow trout [Oncorhynchus mykiss]; male sprague-dawley rats [Rattus norvegicus]; gilthead sea bream [Sparus aurata]
Substrates and products: L-Arg-2-naphthylamide + H2O -> L-Arg + 2-naphthylamine [Rattus norvegicus, Oncorhynchus mykiss, Sparus aurata]
Specific activity: 0.000014 µmol/min/mg (plasma enzyme, 20°C) [Rattus norvegicus]; 0.000028 µmol/min/mg (plasma enzyme, 37°C) [Rattus norvegicus]; 0.000046 µmol/min/mg (plasma enzyme, 37°C) [Oncorhynchus mykiss]; 0.00006 µmol/min/mg (plasma enzyme, 20°C) [Oncorhynchus mykiss]; 0.000069 µmol/min/mg (plasma enzyme, 20°C) [Sparus aurata]; 0.00007 µmol/min/mg (plasma enzyme, 37°C) [Sparus aurata]
Localisation: extracellular (plasma) [Rattus norvegicus, Oncorhynchus mykiss, Sparus aurata]; membrane (intracellular) [Rattus norvegicus, Oncorhynchus mykiss, Sparus aurata]; soluble (intracellular) [Rattus norvegicus, Oncorhynchus mykiss, Sparus aurata]
Source tissue: blood plasma [Rattus norvegicus, Oncorhynchus mykiss, Sparus aurata]; brain cortex [Rattus norvegicus, Oncorhynchus mykiss, Sparus aurata]; cerebellum [Rattus norvegicus, Oncorhynchus mykiss, Sparus aurata]; corpus striatum [Rattus norvegicus, Oncorhynchus mykiss, Sparus aurata]; forebrain [Rattus norvegicus, Oncorhynchus mykiss, Sparus aurata]; gill [Oncorhynchus mykiss, Sparus aurata]; hindbrain [Rattus norvegicus, Oncorhynchus mykiss, Sparus aurata]; kidney [Rattus norvegicus, Oncorhynchus mykiss, Sparus aurata]; lung [Rattus norvegicus]; midbrain [Rattus norvegicus, Oncorhynchus mykiss, Sparus aurata]; tissue distribution of soluble and membrane enzyme activity, overview [Rattus norvegicus, Oncorhynchus mykiss, Sparus aurata]; pituitary gland [Rattus norvegicus, Oncorhynchus mykiss, Sparus aurata]
Temperature range: 20-37 °C (higher activity at 20°C) [Oncorhynchus mykiss]; 20-37 °C (higher activity at 37°C) [Rattus norvegicus]; 20-37 °C (similar activity at 20°C and 37°C) [Sparus aurata]
Names used: acid aminopeptidase [Rattus norvegicus, Oncorhynchus mykiss, Sparus aurata]; APA [Rattus norvegicus, Oncorhynchus mykiss, Sparus aurata]

Dijkman, H.B.; Assmann, K.J.; Steenbergen, E.J.; Wetzels, J.F. Expression and effect of inhibition of aminopeptidase-A during nephrogenesis (2006), J. Histochem. Cytochem., 54, 253-262.
Organisms: Mus musculus, Mus musculus BALB/c
Protein: Balb/c mice [Mus musculus, Mus musculus BALB/c]
Natural substrates and products: angiotensin II + H2O -> Asp + angiotensin III (angiotensin is the most active compound of the renin-angiotensin-system, RAS, involved in renal development) [Mus musculus, Mus musculus BALB/c]
Substrates and products: angiotensin II + H2O -> Asp + angiotensin III (i.e. Asp-Tyr-Arg-Val-Tyr-Ile-His-Pro-Phe; product: i.e. Tyr-Arg-Val-Tyr-Ile-His-Pro-Phe) [Mus musculus, Mus musculus BALB/c]
Source tissue: embryo [Mus musculus]; glomerulus [Mus musculus]; kidney (enzyme expression analysis during nephrogenesis, overview) [Mus musculus]; the enzyme is absent in the medulla and renal arterioles, distribution in renal tissues, overview [Mus musculus]; podocyte (developing) [Mus musculus]; renal tubule (proximal, brush border) [Mus musculus]
Names used: aminopeptidase-A [Mus musculus]; APA [Mus musculus]

Larrinaga, G.; Callado, L.F.; Agirregoitia, N.; Varona, A.; Gil, J. Subcellular distribution of membrane-bound aminopeptidases in the human and rat brain (2005), Neurosci. Lett., 383, 136-140.
Organisms: Homo sapiens, Rattus norvegicus
Protein: male sprague-dawley rats [Rattus norvegicus]
Substrates and products: N-(alpha-L-aspartyl)-2-naphthylamide + H2O -> L-aspartic acid + 2-naphthylamine [Homo sapiens, Rattus norvegicus]
Metals and ions: Mn2+ [Homo sapiens, Rattus norvegicus]
Localisation: membrane (bound) [Homo sapiens, Rattus norvegicus]; microsome [Homo sapiens, Rattus norvegicus]; mitochondrion [Homo sapiens, Rattus norvegicus]; myelinic fraction [Homo sapiens, Rattus norvegicus]; nucleus [Homo sapiens, Rattus norvegicus]; synaptosome [Homo sapiens, Rattus norvegicus]
Source tissue: brain (postmortem tissue) [Homo sapiens]; brain cortex [Rattus norvegicus]
pH optimum: 7.4 (assay at) [Homo sapiens, Rattus norvegicus]
Names used: Asp-AP [Rattus norvegicus]; aspartyl-aminopeptidase [Rattus norvegicus]

Fournie-Zaluski, M.C.; Fassot, C.; Valentin, B.; Djordjijevic, D.; Reaux-Le Goazigo, A.; Corvol, P.; Roques, B.P.; Llorens-Cortes, C. Brain renin-angiotensin system blockade by systemically active aminopeptidase A inhibitors: A potential treatment of salt-dependent hypertension (2004), Proc. Natl. Acad. Sci. USA, 101, 7775-7780.
Organisms: Mus musculus, Rattus norvegicus
Protein: male Swiss mice [Mus musculus]
Natural substrates and products: the enzyme is involved in conversion of angiotensin II to angiotensin III and thus in controlling of vasopressin release and blood pressure, overview [Mus musculus, Rattus norvegicus]
Inhibitors (-): EC33 [Mus musculus, Rattus norvegicus]; RB150 (selective and specific prodrug of the enzyme inhibitor EC33, inhibits the enzyme given i.v. to mice) [Mus musculus]; RB150 (selective and specific prodrug of the enzyme inhibitor EC33, inhibits the enzyme given i.v. to rats) [Rattus norvegicus]
Source tissue: brain [Mus musculus, Rattus norvegicus]; hypothalamus [Mus musculus, Rattus norvegicus]
Application: medicine (the enzyme might be a target in treatment of salt-dependent hypertension with RB150 as an antihypertensive agent) [Mus musculus, Rattus norvegicus]
Names used: aminopeptidase A [Mus musculus, Rattus norvegicus]; APA [Mus musculus, Rattus norvegicus]

Tonna, S.; Dandapani, S.V.; Uscinski, A.; Appel, G.B.; Schloendorff, J.S.; Zhang, K.; Denker, B.M.; Pollak, M.R. Functional genetic variation in aminopeptidase A (ENPEP): Lack of clear association with focal and segmental glomerulosclerosis (FSGS) (2008), Gene, 410, 44-52.
Organisms: Homo sapiens
Substrates and products: Glu-p-nitroanilide + H2O -> Glu + p-nitroaniline (activity assay, cleaved p-nitroanilide is measured)
Metals and ions: Zn2+
Variants: A676T (private non-conservative allele detected in ENPEP, nucleotide change 2028G>A); D622N (private non-conservative allele detected in ENPEP, nucleotide change 1866G>A); E172Q (polymorphism detected in ENPEP, missense mutation, nucleotide change 516G>C); E686K (private non-conservative allele detected in ENPEP, nucleotide change 2058G>A); E687D (private non-conservative allele detected in ENPEP, nucleotide change 2061G>T); I32V (polymorphism detected in ENPEP, missense mutation, nucleotide change 96A>G); K923I (private non-conservative allele detected in ENPEP, nucleotide change 2769A>T); Q213R (polymorphism detected in ENPEP, missense mutation, nucleotide change 639A>G); Q435E (private non-conservative allele detected in ENPEP, nucleotide change 1305C>G); R159S (polymorphism detected in ENPEP, missense mutation, nucleotide change 477G>T); R925G (private non-conservative allele detected in ENPEP, nucleotide change 2775A>G); S861R (polymorphism detected in ENPEP, missense mutation, nucleotide change 2583C>G); V218A (polymorphism detected in ENPEP, missense mutation, nucleotide change 654A>C); W413X (polymorphism detected in ENPEP, nonsense mutation, nucleotide change 1239G>T); Y544F (polymorphism detected in ENPEP, missense mutation, nucleotide change 1632A>T)
Cloning: the full-length human GATEWAY ENPEP cDNA clone is cloned into the pEGFP-N1 vector for transfection of COS-1 cells
Names used: aminopeptidase A; aminopeptidase A ectopeptidase; ENPEP; glutamyl aminopeptidase

Teuscher, F.; Lowther, J.; Skinner-Adams, T.S.; Spielmann, T.; Dixon, M.W.; Stack, C.M.; Donnelly, S.; Mucha, A.; Kafarski, P.; Vassiliou, S.; Gardiner, D.L.; Dalton, J.P.; Trenholme, K.R. The M18 aspartyl aminopeptidase of the human malaria parasite Plasmodium falciparum (2007), J. Biol. Chem., 282, 30817-30826.
Organisms: Plasmodium falciparum
Protein: M18AAP (Q8I2J3)
Substrates and products: Asp-7-amido-4-methylcoumarin + H2O -> Asp + 7-amino-4-methylcoumarin (assay for measuring aspartyl aminopeptidase activity); Glu-7-amido-4-methylcoumarin + H2O -> Glu + 7-amino-4-methylcoumarin (assay for measuring aspartyl aminopeptidase activity); Leu-7-amido-4-methylcoumarin + H2O -> Leu + 7-amino-4-methylcoumarin (assay for measuring aspartyl aminopeptidase activity)
Metals and ions: Co2+
Inhibitors (-): (1-aminopropane-1,3-diyl)bis(phosphonic acid); (3R)-3-amino-3-phosphonopropanoic acid; 3-amino-3-[hydroxy(phenyl)phosphoryl]propanoic acid; 3-[(1-amino-2-carboxyethyl)(hydroxy)phosphoryl]-2-methylpropanoic acid; 3-[[amino(carboxy)methyl](hydroxy)phosphoryl]-2-methylpropanoic acid; 5-amino-5-phosphonopentanoic acid; amino(phosphono)acetic acid; amino[hydroxy(methyl)phosphoryl]acetic acid; EDTA (activity is reduced to 14% after incubating with 10 mM EDTA); o-phenanthroline (activity is reduced to 8.3% after incubating with 20 mM o-phenanthroline); Zn2+ (Zn2+ abolishes enzyme activity at a concentration of 1 mM)
Ki: 0.00034 mM for (3R)-3-amino-3-phosphonopropanoic acid; 0.0044 mM for (1-aminopropane-1,3-diyl)bis(phosphonic acid); 0.0271 mM for amino(phosphono)acetic acid; 0.0427 mM for 3-[(1-amino-2-carboxyethyl)(hydroxy)phosphoryl]-2-methylpropanoic acid; 0.105 mM for 5-amino-5-phosphonopentanoic acid; 0.1831 mM for 3-[[amino(carboxy)methyl](hydroxy)phosphoryl]-2-methylpropanoic acid; 0.395 mM for amino[hydroxy(methyl)phosphoryl]acetic acid; 2 mM for 3-amino-3-[hydroxy(phenyl)phosphoryl]propanoic acid
KM: 0.1351 mM for Glu-7-amido-4-methylcoumarin (in the absence of cobalt); 0.1363 mM for Glu-7-amido-4-methylcoumarin (in the presence of 1 mM cobalt); 0.3273 mM for Asp-7-amido-4-methylcoumarin (in the presence of 1 mM cobalt); 0.3848 mM for Asp-7-amido-4-methylcoumarin (in the absence of cobalt)
kcat: 0.011 s-1 for Glu-7-amido-4-methylcoumarin (in the absence of cobalt); 0.05 s-1 for Asp-7-amido-4-methylcoumarin (in the absence of cobalt); 0.33 s-1 for Glu-7-amido-4-methylcoumarin (in the presence of 1 mM cobalt); 0.354 s-1 for Asp-7-amido-4-methylcoumarin (in the presence of 1 mM cobalt)
Specific activity: 607 µmol/min/mg (Glu-7-amido-4-methylcoumarin); 662.5 µmol/min/mg (Asp-7-amido-4-methylcoumarin)
Localisation: cytosol; vacuole
Source tissue: ring stage
Subunits: octamer
Molecular weight: 65000 Da (determined by reducing SDS-PAGE); 560000 Da (octamer, determined by gel filtration HPLC on a Superdex-200 column)
pH optimum: 7.5 (activity assay)
pH range: 6-9
Temperature optimum: 37 °C (activity assay)
Cloning: using codons for optimized gene expression in the yeast Pichia pastoris, for protein expression Sf9 insect cells are infected with PfM18AAP recombinant Baculovirus, furthermore pGEM, pHGFPB and pHcmycB are used
Purification: by affinity chromatography on a Ni-NTA column
Application: medicine (enzyme is a promising target for new anti-malarial drug development)
Names used: Aminopeptidase; aspartyl aminopeptidase; M18 aspartyl aminopeptidase

Segarra, A.B.; Wangensteen, R.; Ramirez, M.; Banegas, I.; Hermoso, F.; Vargas, F.; Vives, F.; Duran, R.; Alba, F.; de Gasparo, M.; Prieto, I. Atrial angiotensinase activity in hypothyroid, euthyroid, and hyperthyroid rats (2006), J. Cardiovasc. Pharmacol., 48, 117-120.
Organisms: Rattus norvegicus
Protein: Sprague-Dawley rat
Natural substrates and products: angiotensin II + H2O -> aspartic acid + angiotensin III (angiotensin II: Asp-Arg-Val-Tyr-Ile-His-Pro-Phe; product: angiotensin III: Arg-Val-Tyr-Ile-His-Pro-Phe)
Specific activity: 0.000004 µmol/min/mg (soluble glutamyl aminopeptidase activity in the atrium of euthyroid adult male rats); 0.000004 µmol/min/mg (soluble glutamyl aminopeptidase activity in the atrium of hyperthyroid adult male rats); 0.000004 µmol/min/mg (soluble glutamyl aminopeptidase activity in the atrium of hypothyroid adult male rats); 0.000045 µmol/min/mg (membrane-bound glutamyl aminopeptidase activity in the atrium of hypothyroid adult male rats); 0.00005 µmol/min/mg (membrane-bound glutamyl aminopeptidase activity in the atrium of euthyroid adult male rats); 0.000065 µmol/min/mg (membrane-bound glutamyl aminopeptidase activity in the atrium of hyperthyroid adult male rats)
Localisation: membrane
Source tissue: atrium; hypothalamus; kidney; pituitary gland
Names used: aminopeptidase A; angiotensinase A; GluAP; glutamyl aminopeptidase

Banegas, I.; Prieto, I.; Vives, F.; Alba, F.; de Gasparo, M.; Segarra, A.B.; Hermoso, F.; Duran, R.; Ramirez, M. Brain aminopeptidases and hypertension (2006), J. Renin Angiotensin Aldosterone Syst., 7, 129-134.
Organisms: Rattus norvegicus
Protein: Wistar-Kyoto and Sprague-Dawley rat
Natural substrates and products: angiotensin II + H2O -> aspartic acid + angiotensin III (angiotensin II: Asp-Arg-Val-Tyr-Ile-His-Pro-Phe; product: angiotensin III: Arg-Val-Tyr-Ile-His-Pro-Phe)
Inhibitors (-): (R)-3-amino-4-mercaptobutane-1-sulfonic acid (i.e. EC33); 4,4'-dithio [bis[(3S)-3-aminobutyl sulfonic acid]] (i.e. RB150)
Source tissue: brain
Application: medicine (the development of GluAP inhibitors as potential antihypertensive agents offers new perspectives of therapy)
Names used: aminopeptidase A; GluAP; glutamyl aminopeptidase

Tsujimoto, M.; Goto, Y.; Maruyama, M.; Hattori, A. Biochemical and enzymatic properties of the M1 family of aminopeptidases involved in the regulation of blood pressure (2007), Heart Fail. Rev., 13, 285-291.
Organisms: Homo sapiens, Mus musculus, Rattus norvegicus
Substrates and products: Glu-7-amido-4-methylcoumarin + H2O -> Glu + 7-amino-4-methylcoumarin [Mus musculus, Rattus norvegicus]
Metals and ions: Zn2+ [Mus musculus, Homo sapiens, Rattus norvegicus]
Activators (+): Ca2+ (Ca2+ up- or down-regulates the enzyme activity depending on the substrate tested) [Mus musculus, Homo sapiens, Rattus norvegicus]
Inhibitors (-): angiotensin IV [Homo sapiens, Mus musculus, Rattus norvegicus]; Ca2+ (Ca2+ up- or down-regulates the enzyme activity depending on the substrate tested) [Homo sapiens, Mus musculus, Rattus norvegicus]
Localisation: membrane [Mus musculus, Homo sapiens, Rattus norvegicus]
Subunits: dimer (full-length enzyme forms a dimer via a disulfide bond, this bond is not essential for dimer formation or enzymatic activity) [Mus musculus, Homo sapiens, Rattus norvegicus]
Molecular weight: 45000 Da (only the C-terminal domain of the extracellular domain, obtained by proteolytic fragmentation) [Mus musculus, Homo sapiens, Rattus norvegicus]; 107000 Da (only the catalytic part of the extracellular domain of the membrane-spanning protein) [Mus musculus, Homo sapiens, Rattus norvegicus]
pH optimum: 7 (measured with Glu-4-methlcoumaryl-7-amide, Glu-MCA, as a substrate) [Mus musculus, Homo sapiens, Rattus norvegicus]
Application: medicine (aminopeptidases play an important role in the regulation of blood pressure, and in the regulation of other pathophysiological processes such as angiogenesis, antigen-presentation, and fertility most probably by mediating the metabolism of some peptide substrates) [Mus musculus, Homo sapiens, Rattus norvegicus]
Names used: aminopeptidase A [Mus musculus, Homo sapiens, Rattus norvegicus]; glutamyl aminopeptidase [Mus musculus, Homo sapiens, Rattus norvegicus]; hAPA [Homo sapiens]; mAPA [Mus musculus]

Bodineau, L.; Frugiere, A.; Marc, Y.; Claperon, C.; Llorens-Cortes, C. Aminopeptidase A inhibitors as centrally acting antihypertensive agents (2008), Heart Fail. Rev., 13, 311-319.
Organisms: Mus musculus, Rattus norvegicus
Substrates and products: angiotensin II + H2O -> aspartic acid + angiotensin III (angiotensin II: Asp-Arg-Val-Tyr-Ile-His-Pro-Phe; product: angiotensin III: Arg-Val-Tyr-Ile-His-Pro-Phe) [Mus musculus]; angiotensin II + H2O -> aspartic acid + angiotensin III (angiotensin II: Asp-Arg-Val-Tyr-Ile-His-Pro-Phe; product: angiotensin III: Arg-Asp-Arg-Val-Tyr-Ile-His-Pro-Phe) [Rattus norvegicus]
Metals and ions: Zn2+ [Mus musculus, Rattus norvegicus]
Inhibitors (-): (S)-3-amino-4-mercaptobutyl sulfonic acid (EC33, specific and selective APA inhibitor) [Mus musculus, Rattus norvegicus]; 4,4'-dithio[bis(3)-aminobutylsulfonic acid] (RB150, a prodrug of EC33) [Rattus norvegicus]; 4,4'-dithio[bis(3-aminobutyl sulfonic acid)] (RB150, a prodrug of EC33) [Mus musculus]; amastatin (inhibits APA and APN) [Mus musculus, Rattus norvegicus]; bestatin (broad specificity for various aminopeptidases) [Mus musculus, Rattus norvegicus]
Ki: 0.00025 mM for (S)-3-amino-4-mercaptobutyl sulfonic acid [Rattus norvegicus]; 0.00025 mM for [(S)-3-amino-4-mercaptobutyl sulfonic acid] [Mus musculus]
Source tissue: brain [Mus musculus, Rattus norvegicus]
Molecular weight: 120000 Da (monomer) [Mus musculus, Rattus norvegicus]
Application: medicine (central APA is a potential therapeutic target for the treatment of hypertension) [Mus musculus, Rattus norvegicus]
Names used: aminopeptidase A [Mus musculus, Rattus norvegicus]

Bodineau, L.; Frugiere, A.; Marc, Y.; Inguimbert, N.; Fassot, C.; Balavoine, F.; Roques, B.; Llorens-Cortes, C. Orally Active Aminopeptidase A Inhibitors Reduce Blood Pressure. A New Strategy for Treating Hypertension (2008), Hypertension, 51, 1318-1325.
Organisms: Mus musculus, Rattus norvegicus
Protein: hypertensive DOCA-salt rat, for the on vitro activity assay recombinant mouse APA is used [Rattus norvegicus]
Substrates and products: angiotensin II + H2O -> aspartic acid + angiotensin III (angiotensin II: Asp-Arg-Val-Tyr-Ile-His-Pro-Phe; product: angiotensin III: Arg-Val-Tyr-Ile-His-Pro-Phe) [Rattus norvegicus]; Glu-2-naphthylamide + H2O -> Glu + 2-naphthylamine (synthetic substrate used in the activity assay) [Mus musculus, Rattus norvegicus]
Metals and ions: Zn2+ [Mus musculus, Rattus norvegicus]
Inhibitors (-): (S)-3-amino-4-mercaptobutyl sulfonic acid (EC33, specific and selective APA inhibitor) [Mus musculus, Rattus norvegicus]; 4,4'-dithio[bis(3)-aminobutylsulfonic acid] (RB150, a prodrug of EC33) [Mus musculus, Rattus norvegicus]; bestatin (broad specificity for various aminopeptidases) [Mus musculus, Rattus norvegicus]
Specific activity: 0.000686 µmol/min/mg (DOCA-salt rat, 30 mg/kg RB150, 3.5 h after po) [Rattus norvegicus]; 0.00071 µmol/min/mg (DOCA-salt rat, 50 mg/kg RB150, 3.5 h after po) [Rattus norvegicus]; 0.000726 µmol/min/mg (DOCA-salt rat, 15 mg/kg RB150, 3.5 h after po) [Rattus norvegicus]; 0.000728 µmol/min/mg (normotensive WKY rat, 15 mg/kg RB150, 3.5 h after po) [Rattus norvegicus]; 0.000752 µmol/min/mg (normotensive WKY rat, 3.5 h after administration of saline po) [Rattus norvegicus]; 0.00077 µmol/min/mg (normotensive Sham rat, 3.5 h after administration of saline po) [Rattus norvegicus]; 0.001083 µmol/min/mg (DOCA-salt rat, 7.5 mg/kg RB150, 3.5 h after po) [Rattus norvegicus]; 0.001525 µmol/min/mg (DOCA-salt rat, 3.5 h after administration of saline po) [Rattus norvegicus]; 0.001557 µmol/min/mg (DOCA-salt rat, 15 mg/kg RB150, 24 h after po) [Rattus norvegicus]
Source tissue: brain [Rattus norvegicus]
pH optimum: 7.4 (activity assay) [Mus musculus, Rattus norvegicus]
Application: medicine (RB150 is the first oral active prodrug inhibiting brain but not systemic renin-angiotensin system activity, strongly reducing blood pressure several hours after a single administration) [Rattus norvegicus]
Names used: aminopeptidase A [Mus musculus, Rattus norvegicus]

Padia, S.H.; Kemp, B.A.; Howell, N.L.; Fournie-Zaluski, M.C.; Roques, B.P.; Carey, R.M. Conversion of renal angiotensin II to angiotensin III is critical for AT2 receptor-mediated natriuresis in rats (2008), Hypertension, 51, 460-465.
Organisms: Rattus norvegicus
Protein: Sprague Dawley rat
Natural substrates and products: angiotensin II + H2O -> aspartic acid + angiotensin III (angiotensin II: Asp-Arg-Val-Tyr-Ile-His-Pro-Phe; product: angiotensin III: Arg-Val-Tyr-Ile-His-Pro-Phe)
Metals and ions: Zn2+
Inhibitors (-): 3-amino-4-thio-butyl sulfonic acid (EC33, specific and selective APA inhibitor)
Ki: inhibition constant of 3-amino-4-thio-butyl sulfonic acid for aminopeptidase A: 0.29 microM/L
Localisation: membrane
Source tissue: endothelial cell (glomerular endothelial cell); kidney; mesangial cell; nephron; podocyte; renal tubule (renal proximal tubule)
Application: medicine (results suggest that APA, APN, AngIII and AT2R are potentially important targets for disorders characterized by Na+ and fluid retention, such as hypertension and congestive heart failure)
Names used: aminopeptidase A

Zotta, T.; Ricciardi, A.; Parente, E. Enzymatic activities of lactic acid bacteria isolated from Cornetto di Matera sourdoughs (2007), Int. J. Food Microbiol., 115, 165-172.
Organisms: Lactiplantibacillus paraplantarum, Lactiplantibacillus paraplantarum DBPZ0997, Lactiplantibacillus pentosus, Lactiplantibacillus pentosus DBPZ0984, Lactiplantibacillus plantarum, Lactiplantibacillus plantarum DBPZ0987, Latilactobacillus curvatus, Latilactobacillus curvatus DBPZ1009, Leuconostoc mesenteroides, Leuconostoc mesenteroides DBPZ0985, Weissella cibaria
Protein: and strains DBPZ1001, DBPZ1004, DBPZ1013, DBPZ1027 [Lactiplantibacillus paraplantarum, Lactiplantibacillus paraplantarum DBPZ0997]; and strains DBPZ0988, DBPZ0989, DBPZ0990, DBPZ0991, DBPZ0992, DBPZ0993, DBPZ0998, DBPZ0999, DBPZ1002, DBPZ1003, DBPZ1008, DBPZ1011, DBPZ1012, DBPZ1014, DBPZ1015, DBPZ1019, DBPZ1021, DBPZ1023, DBPZ1025 [Lactiplantibacillus plantarum, Lactiplantibacillus plantarum DBPZ0987]; and strains DBPZ1010, DBPZ1017, DBPZ1018, DBPZ1020, DBPZ1024 [Latilactobacillus curvatus, Latilactobacillus curvatus DBPZ1009]; and strains DBPZ0986, DBPZ0995, DBPZ1005, DBPZ1016, DBPZ1026, DBPZ102 [Leuconostoc mesenteroides, Leuconostoc mesenteroides DBPZ0985]; DBPZ1006, DBPZ1007 [Weissella cibaria]
Substrates and products: Glu-p-nitroanilide + H2O -> Glu + 4-nitroaniline (peptidase activity assay) [Latilactobacillus curvatus, Latilactobacillus curvatus DBPZ1009]; Glu-p-nitroanilide + H2O -> glutamic acid + p-nitroaniline (peptidase activity assay) [Lactiplantibacillus plantarum, Leuconostoc mesenteroides, Lactiplantibacillus pentosus, Lactiplantibacillus paraplantarum, Weissella cibaria, Lactiplantibacillus plantarum DBPZ0987, Lactiplantibacillus paraplantarum DBPZ0997, Leuconostoc mesenteroides DBPZ0985, Lactiplantibacillus pentosus DBPZ0984]
Specific activity: glutamyl aminopeptidase activity is very low or absent in all strains [Lactiplantibacillus plantarum, Leuconostoc mesenteroides, Lactiplantibacillus pentosus, Lactiplantibacillus paraplantarum, Weissella cibaria]; glutamyl aminopeptidase activity was very low or absent in all strains [Latilactobacillus curvatus]
pH optimum: 7 (activity assay) [Lactiplantibacillus plantarum, Leuconostoc mesenteroides, Latilactobacillus curvatus, Lactiplantibacillus pentosus, Lactiplantibacillus paraplantarum, Weissella cibaria]
Temperature optimum: 30 °C (activity assay) [Lactiplantibacillus plantarum, Leuconostoc mesenteroides, Latilactobacillus curvatus, Lactiplantibacillus pentosus, Lactiplantibacillus paraplantarum, Weissella cibaria]
Names used: glutamyl aminopeptidase [Lactiplantibacillus plantarum, Leuconostoc mesenteroides, Latilactobacillus curvatus, Lactiplantibacillus pentosus, Lactiplantibacillus paraplantarum, Weissella cibaria]; PepA [Lactiplantibacillus plantarum, Leuconostoc mesenteroides, Latilactobacillus curvatus, Lactiplantibacillus pentosus, Lactiplantibacillus paraplantarum, Weissella cibaria]

Goto, Y.; Hattori, A.; Mizutani, S.; Tsujimoto, M. Asparatic acid 221 is critical in the calcium-induced modulation of the enzymatic activity of human aminopeptidase A (2007), J. Biol. Chem., 282, 37074-37081.
Organisms: Homo sapiens
Natural substrates and products: angiotensin II + H2O -> aspartic acid + angiotensin III (angiotensin II: Asp-Arg-Val-Tyr-Ile-His-Pro-Phe; product: angiotensin III: Arg-Val-Tyr-Ile-His-Pro-Phe)
Substrates and products: cholecystokinin-8 + H2O -> ? (CCK8); Glu-7-amido-4-methylcoumarin + H2O -> Glu + 7-amino-4-methylcoumarin (activity assay); kallidin + H2O -> ?; neurokinin B + H2O -> ?
Metals and ions: Ca2+
Inhibitors (-): amastatin; angiotensin IV; Zn2+
Ki: 0.0000059 mM for amastatin (mutant D221, in the presence of 1 mM CaCl2); 0.0000177 mM for amastatin (mutant D221, in the absence of CaCl2); 0.0000243 mM for amastatin (wild-type enzyme, in the absence of CaCl2); 0.0001927 mM for amastatin (wild-type enzyme, in the presence of 1 mM CaCl2); 0.00026 mM for angiotensin IV (mutant D221, in the absence of CaCl2); 0.000324 mM for angiotensin IV (mutant D221, in the presence of 1 mM CaCl2); 0.000386 mM for angiotensin IV (wild-type enzyme, in the absence of CaCl2); 0.001297 mM for angiotensin IV (wild-type enzyme, in the presence of 1 mM CaCl2)
KM: 0.36 mM for kallidin (wild-type, in the absence of CaCl2); 0.37 mM for kallidin (mutant D221N, in the absence of CaCl2); 0.5 mM for Glu-7-amido-4-methylcoumarin (wild-type, in the presence of 1.0 mM CaCl2); 0.6 mM for kallidin (mutant D221N, in the presence of 1.0 mM CaCl2); 0.84 mM for angiotensin II (wild-type, in the presence of 1.0 mM CaCl2); 1.13 mM for kallidin (wild-type, in the presence of 1.0 mM CaCl2); 1.18 mM for angiotensin II (mutant D221N, in the absence of CaCl2); 1.21 mM for cholecystokinin-8 (wild-type, in the presence of 1.0 mM CaCl2); 1.22 mM for angiotensin II (mutant D221N, in the presence of 1.0 mM CaCl2); 1.54 mM for Glu-7-amido-4-methylcoumarin (mutant D221N, in the absence of CaCl2); 1.65 mM for Glu-7-amido-4-methylcoumarin (mutant D221N, in the presence of 1.0 mM CaCl2); 1.67 mM for Glu-7-amido-4-methylcoumarin (mutant D221Q, in the absence of CaCl2); 1.84 mM for Glu-7-amido-4-methylcoumarin (wild-type, in the absence of CaCl2); 1.84 mM for neurokinin B (wild-type, in the presence of 1.0 mM CaCl2); 1.95 mM for Glu-7-amido-4-methylcoumarin (mutant D221Q, in the presence of 1.0 mM CaCl2); 2.85 mM for angiotensin II (wild-type, in the absence of CaCl2); 2.87 mM for Glu-7-amido-4-methylcoumarin (mutant D221E, in the presence of 1.0 mM CaCl2); 2.9 mM for cholecystokinin-8 (mutant D221N, in the presence of 1.0 mM CaCl2); 2.93 mM for cholecystokinin-8 (mutant D221N, in the absence of CaCl2); 3.25 mM for cholecystokinin-8 (wild-type, in the absence of CaCl2); 3.61 mM for Glu-7-amido-4-methylcoumarin (mutant D221E, in the absence of CaCl2); 3.97 mM for neurokinin B (mutant D221N, in the absence of CaCl2); 4.3 mM for neurokinin B (mutant D221N, in the presence of 1.0 mM CaCl2); 4.31 mM for Glu-7-amido-4-methylcoumarin (mutant D221A, in the presence of 1.0 mM CaCl2); 4.36 mM for Glu-7-amido-4-methylcoumarin (mutant D221A, in the absence of CaCl2); 4.94 mM for neurokinin B (wild-type, in the absence of CaCl2)
kcat: 0.031-0.51 s-1 for cholecystokinin-8 (mutant D221N, in the absence of CaCl2); 0.031-0.51 s-1 for cholecystokinin-8 (wild-type, in the presence of 1.0 mM CaCl2); 0.052-2.1 s-1 for neurokinin B (mutant D221N, in the absence of CaCl2); 0.052-2.1 s-1 for cholecystokinin-8 (mutant D221N, in the presence of 1.0 mM CaCl2); 0.58 s-1 for Glu-7-amido-4-methylcoumarin (mutant D221A, in the presence of 1.0 mM CaCl2); 0.7 s-1 for kallidin (wild-type, in the absence of CaCl2); 0.72 s-1 for Glu-7-amido-4-methylcoumarin (mutant D221A, in the absence of CaCl2); 0.79 s-1 for kallidin (wild-type, in the presence of 1.0 mM CaCl2); 0.88 s-1 for Glu-7-amido-4-methylcoumarin (mutant D221E, in the absence of CaCl2); 1.23 s-1 for Glu-7-amido-4-methylcoumarin (mutant D221E, in the presence of 1.0 mM CaCl2); 1.33 s-1 for kallidin (mutant D221N, in the presence of 1.0 mM CaCl2); 1.55 s-1 for kallidin (mutant D221N, in the absence of CaCl2); 2.76 s-1 for angiotensin II (wild-type, in the absence of CaCl2); 2.78 s-1 for Glu-7-amido-4-methylcoumarin (mutant D221Q, in the presence of 1.0 mM CaCl2); 2.96 s-1 for Glu-7-amido-4-methylcoumarin (mutant D221Q, in the absence of CaCl2); 3-6 s-1 for angiotensin II (wild-type, in the absence of CaCl2); 3.01 s-1 for angiotensin II (wild-type, in the presence of 1.0 mM CaCl2); 3.22 s-1 for angiotensin II (mutant D221N, in the presence of 1.0 mM CaCl2); 3.4 s-1 for Glu-7-amido-4-methylcoumarin (mutant D221N, in the absence of CaCl2); 3.41 s-1 for Glu-7-amido-4-methylcoumarin (wild-type, in the absence of CaCl2); 3.68 s-1 for Glu-7-amido-4-methylcoumarin (mutant D221N, in the presence of 1.0 mM CaCl2); 3.88 s-1 for angiotensin II (mutant D221N, in the absence of CaCl2); 5.25 s-1 for Glu-7-amido-4-methylcoumarin (wild-type, in the presence of 1.0 mM CaCl2); 7.71 s-1 for cholecystokinin-8 (mutant D221N, in the absence of CaCl2); 7.81 s-1 for neurokinin B (wild-type, in the absence of CaCl2); 8.22 s-1 for cholecystokinin-8 (wild-type, in the presence of 1.0 mM CaCl2); 8.87 s-1 for neurokinin B (wild-type, in the presence of 1.0 mM CaCl2); 9.18 s-1 for cholecystokinin-8 (wild-type, in the absence of CaCl2); 9.8 s-1 for neurokinin B (mutant D221N, in the presence of 1.0 mM CaCl2); 9.95 s-1 for cholecystokinin-8 (mutant D221N, in the presence of 1.0 mM CaCl2); 10.47 s-1 for neurokinin B (mutant D221N, in the absence of CaCl2)
Localisation: membrane
Variants: D221A (mutant constructed for the examination of Ca2+ effects on enzymatic activity); D221E (mutant constructed for the examination of Ca2+ effects on enzymatic activity); D221N (mutant constructed for the examination of Ca2+ effects on enzymatic activity); D221Q (mutant constructed for the examination of Ca2+ effects on enzymatic activity)
Subunits: homodimer
pH optimum: 7.5 (activity assay)
Temperature optimum: 37 °C (activity assay)
Cloning: into the pENTR-D-TOPO vector and into the baculovirus transfer vector pDEST8
Purification: using a Co2+-charged chelating Toyopearl column
Names used: aminopeptidase A; hAPA

Llorens-Cortes, C.; Kordon, C. Jacques Benoit lecture: the neuroendocrine view of the angiotensin and apelin systems (2008), J. Neuroendocrinol., 20, 279-289.
Organisms: Rattus norvegicus
Natural substrates and products: angiotensin II + H2O -> aspartic acid + angiotensin III (angiotensin II: Asp-Arg-Val-Tyr-Ile-His-Pro-Phe; product: angiotensin III: Arg-Val-Tyr-Ile-His-Pro-Phe)
Metals and ions: Zn2+
Inhibitors (-): amastatin; bestatin; EC33; RB150
Ki: 0.00025 mM for EC33
Localisation: membrane
Source tissue: brain
Molecular weight: 120000 Da (monomer)
Application: medicine (APA is a new potential therapeutic target for the treatment of certain forms of hypertension)
Names used: aminopeptidase A

Narvaez-Vasquez, J.; Tu, C.J.; Park, S.Y.; Walling, L.L. Targeting and localization of wound-inducible leucine aminopeptidase A in tomato leaves (2008), Planta, 227, 341-351.
Organisms: Solanum lycopersicum
Localisation: chloroplast (chloroplasts of spongy and palisade mesophyl cells); cytosol; plastid
Source tissue: leaf
Molecular weight: 60000 Da (60 kDa protein with 5 kDa presequence that resemble chloroplast-targeting peptides, determined by SDS-, 2D-PAGE and protein blots)
Cloning: the plasmid pBLapA1 is constructed, the plasmid is linearized and used as template for in vitro-transcription and in vitro-translation reactions
Names used: aminopeptidase A; LAP-A; leucine aminopeptidase A

Faber, F.; Gembardt, F.; Sun, X.; Mizutani, S.; Siems, W.E.; Walther, T. Lack of angiotensin II conversion to angiotensin III increases water but not alcohol consumption in aminopeptidase A-deficient mice (2006), Regul. Pept., 136, 130-137.
Organisms: Mus musculus
Natural substrates and products: angiotensin II + H2O -> aspartic acid + angiotensin III (angiotensin II: Asp-Arg-Val-Tyr-Ile-His-Pro-Phe; product: angiotensin III: Arg-Val-Tyr-Ile-His-Pro-Phe)
Specific activity: 0.06 µmol/min/mg (aminopeptidase A activity, cortex, aminopeptidase A-deficient mice); 0.06 µmol/min/mg (aminopeptidase A activity, striatum, aminopeptidase A-deficient mice); 0.09 µmol/min/mg (aminopeptidase A activity, tegmentum/colliculi, aminopeptidase A-deficient mice); 0.4 µmol/min/mg (aminopeptidase A activity, striatum, wild-type mice); 0.45 µmol/min/mg (aminopeptidase A activity, cortex, wild-type mice); 1.4 µmol/min/mg (aminopeptidase A activity, tegmentum/colliculi, wild-type mice); 7 µmol/min/mg (aminopeptidase A activity depending on alcohol, lung, wild-type mice, with access to a 10% ethanol solution); 11 µmol/min/mg (aminopeptidase A activity depending on alcohol, lung, wild-type mice, without access to a 10% ethanol solution); 21 µmol/min/mg (aminopeptidase A activity depending on alcohol, kidney, wild-type mice, without access to a 10% ethanol solution); 26 µmol/min/mg (aminopeptidase A activity depending on alcohol, kidney, wild-type mice, with access to a 10% ethanol solution)
Source tissue: brain; kidney; lung
pH optimum: 8 (activity assay)
Temperature optimum: 37 °C (activity assay)
Names used: aminopeptidase A